Glycine regulon
Loktanella vestfoldensis SKA53, RegPrecise 3

Biological process: Glycine metabolism
Effector: Glycine
Regulator family: RF00504
Regulog: Glycine - Rhodobacterales
Regulator type: RNA regulatory element
Size: 1 genes in 1 operons
Method: comparative genomics reconstruction; positions are relative to the first gene's start codon

Regulated operons:
Operon dadA
  Element: CACACGCCATCCGGG... at -192 (score 56.9); GGTGCAACACGCCGA... at -110 (score 55.5)
  dadA (SKA53_10389): D-amino acid dehydrogenase small subunit (EC 1.4.99.1)
